Pathway figure: Schematic diagram illustrating the proposed mechanism by which AHE-EA-C exerts its anti-leukemic effects in AML cells
Paper: Ethanol Extract of Adlay Hulls Suppresses Acute Myeloid Leukemia Cell Proliferation via PI3K/Akt Pathway Inhibition. Guangjie Li, et al. Curr Issues Mol Biol. 2025 May;47(5). PMC12109684, F7
Text mining of the figure suggests these Homo sapiens genes: CDK4, CCND1, BAX

Caption: Schematic diagram illustrating the proposed mechanism by which AHE-EA-C exerts its anti-leukemic effects in AML cells. The T-shaped arrows represent inhibition, while the pointed arrows indicate activation or stimulation. Green-labeled proteins (CDK4, Cyclin D1) are associated with cell cycle regulation, and blue-labeled proteins (Bcl-2, Cl-PARP, Cl-caspase 3) are associated with apoptosis. AHE-EA-C treatment inhibits the PI3K/Akt signaling pathway, leading to cell cycle arrest and apoptosis. Specifically, AHE-EA-C downregulates the phosphorylation of PI3K and Akt, reducing the expression of cell cycle regulators CDK4 and Cyclin D1, which results in G1 phase arrest. Additionally, AHE-EA-C decreases the expression of the anti-apoptotic protein Bcl-2 while increasing the expression of the pro-apoptotic protein Bax. This shift in the apoptotic balance leads to the activation of cleaved caspase-3 (Cl-Caspase-3) and the cleavage of PARP (Cl-PARP), ultimately inducing apoptosis
